MNXR117308: mannosylglucosylglycerate synthase

Reaction: GDP (MNXM1103285) + H(+) (MNXM1) + (2R)-2-O-[alpha-D-mannopyranosyl-(1->2)-alpha-D-glucopyranosyl]-glycerate (MNXM8048) = GDP-alpha-D-mannose (MNXM1104188) + (2R)-2-O-(alpha-D-glucopyranosyl)-glycerate (MNXM2070)
Mass and charge balanced.
Compounds:
- GDP (MNXM1103285; chebi:58189), C10H12N5O11P2, charge -3, SMILES NC1=NC2=C(N=CN2[C@@H]2O[C@H](COP(=O)([O-])OP(=O)([O-])[O-])[C@@H](O)[C@H]2O)C(=O)N1
- H(+) (MNXM1; mnx:PROTON), H, charge 1, SMILES [H+]
- (2R)-2-O-[alpha-D-mannopyranosyl-(1->2)-alpha-D-glucopyranosyl]-glycerate (MNXM8048; chebi:87836), C15H25O14, charge -1, SMILES O=C([O-])[C@@H](CO)O[C@H]1O[C@H](CO)[C@@H](O)[C@H](O)[C@H]1O[C@H]1O[C@H](CO)[C@@H](O)[C@H](O)[C@@H]1O
- GDP-alpha-D-mannose (MNXM1104188; chebi:57527), C16H23N5O16P2, charge -2, SMILES NC1=NC2=C(N=CN2[C@@H]2O[C@H](COP(=O)([O-])OP(=O)([O-])O[C@H]3O[C@H](CO)[C@@H](O)[C@H](O)[C@@H]3O)[C@@H](O)[C@H]2O)C(=O)N1
- (2R)-2-O-(alpha-D-glucopyranosyl)-glycerate (MNXM2070; chebi:62510), C9H15O9, charge -1, SMILES O=C([O-])[C@@H](CO)O[C@H]1O[C@H](CO)[C@@H](O)[C@H](O)[C@H]1O

The same reaction in each source database:
- MetaCyc RXN-12040: 2-O-(alpha-D-glucopyranosyl)-D-glycerate + GDP-alpha-D-mannose <=> H+ + 2-[2-O-(alpha-D-mannopyranosyl)-(1->2)-alpha-D-glucopyranosyl]-D-glycerate + GDP
- Rhea 47728: (2R)-2-O-(alpha-D-glucopyranosyl)-glycerate + GDP-alpha-D-mannose = (2R)-2-O-[alpha-D-mannopyranosyl-(1->2)-alpha-D-glucopyranosyl]-glycerate + GDP + H(+)
- ModelSEED rxn22341 (mannosylglucosylglycerate synthase; RXN-12040.c): GDP-mannose + 2-O-(alpha-D-Glucopyranosyl)-D-glycerate = GDP + 2-[2-O-(alpha-D-mannopyranosyl)-alpha-D-glucopyranosyl]-D-glycerate
